MNXR109653: S-adenosyl-L-methionine:erythromycin-C 3''-O-methyltransferase

Reaction: S-adenosyl-L-homocysteine (MNXM1102167) + erythromycin A (MNXM1363597) + H(+) (MNXM1) = S-adenosyl-L-methionine (MNXM1363767) + erythromycin C (MNXM732481)
Mass and charge balanced.
Compounds:
- S-adenosyl-L-homocysteine (MNXM1102167; chebi:57856), C14H20N6O5S, charge 0, SMILES NC1=NC=NC2=C1N=CN2[C@@H]1O[C@H](CSCC[C@H]([NH3+])C(=O)[O-])[C@@H](O)[C@H]1O
- erythromycin A (MNXM1363597; chebi:64268), C37H68NO13, charge 1, SMILES CC[C@H]1OC(=O)[C@H](C)[C@@H](O[C@H]2C[C@@](C)(OC)[C@@H](O)[C@H](C)O2)[C@H](C)[C@@H](O[C@@H]2O[C@H](C)C[C@H]([NH+](C)C)[C@H]2O)[C@](C)(O)C[C@@H](C)C(=O)[C@H](C)[C@@H](O)[C@]1(C)O
- H(+) (MNXM1; mnx:PROTON), H, charge 1, SMILES [H+]
- S-adenosyl-L-methionine (MNXM1363767; chebi:59789), C15H23N6O5S, charge 1, SMILES C[S+](CC[C@H]([NH3+])C(=O)[O-])C[C@H]1O[C@@H](N2C=NC3=C2N=CN=C3N)[C@H](O)[C@@H]1O
- erythromycin C (MNXM732481; chebi:64258), C36H66NO13, charge 1, SMILES CC[C@H]1OC(=O)[C@H](C)[C@@H](O[C@H]2C[C@@](C)(O)[C@@H](O)[C@H](C)O2)[C@H](C)[C@@H](O[C@@H]2O[C@H](C)C[C@H]([NH+](C)C)[C@H]2O)[C@](C)(O)C[C@@H](C)C(=O)[C@H](C)[C@@H](O)[C@]1(C)O
EC numbers: 2.1.1.254 (erythromycin 3''-O-methyltransferase)

The same reaction in each source database:
- KEGG R05520 (S-adenosyl-L-methionine:erythromycin-C 3''-O-methyltransferase): S-Adenosyl-L-methionine + Erythromycin C <=> S-Adenosyl-L-homocysteine + Erythromycin
- MetaCyc RXN-12923: S-adenosyl-L-methionine + erythromycin C => S-adenosyl-L-homocysteine + erythromycin A + H+
- Rhea 32647: erythromycin C + S-adenosyl-L-methionine = erythromycin A + S-adenosyl-L-homocysteine + H(+)
- ModelSEED rxn03809 (S-adenosyl-L-methionine:erythromycin-C 3''-O-methyltransferase; EryG; R05520; erythromycin C 3''-O-methyltransferase): S-Adenosyl-homocysteine + H+ + Abomacetin = S-Adenosyl-L-methionine + Erythromycin C
